Reaction catalysed:
- (7R,8S)-7,8-diammoniononanoate + CO2 + ATP = (4R,5S)-dethiobiotin + ADP + phosphate + 3 H(+)
Rhea reactions: (7R,8S)-7,8-diammoniononanoate + CO2 + ATP = (4R,5S)-dethiobiotin + ADP + phosphate + 3 H(+) (RHEA:15805)
Cofactors recorded on its proteins: Mg(2+) (258), pyridoxal 5'-phosphate (3)
Pathways recorded on its proteins:
- Cofactor biosynthesis; biotin biosynthesis; biotin from 7,8-diaminononanoate (258)
- Cofactor biosynthesis; biotin biosynthesis; 7,8-diaminononanoate from 8-amino-7-oxononanoate (SAM route) (3)
- Cofactor biosynthesis; biotin biosynthesis (1)

Swiss-Prot proteins (258 in 250 organisms):
- Acidiphilium cryptum (strain JF-5): bioD (A5FZN7)
- Actinobacillus succinogenes (strain ATCC 55618 / DSM 22257 / CCUG 43843 / 130Z): bioD (A6VND6)
- Aeromonas hydrophila subsp. hydrophila (strain ATCC 7966 / DSM 30187 / BCRC 13018 / CCUG 14551 / JCM 1027 / KCTC 2358 / NCIMB 9240 / NCTC 8049): bioD (A0KIC9)
- Aeromonas salmonicida (strain A449): bioD (A4SPR4)
- Afipia carboxidovorans (strain ATCC 49405 / DSM 1227 / KCTC 32145 / OM5) (Oligotropha carboxidovorans): bioD (B6JGN8)
- Agrobacterium fabrum (strain C58 / ATCC 33970) (Agrobacterium tumefaciens (strain C58)): bioD (Q8U8T9)
- Akkermansia muciniphila (strain ATCC BAA-835 / DSM 22959 / JCM 33894 / BCRC 81048 / CCUG 64013 / CIP 107961 / Muc): bioD (B2UNC5)
- Aliivibrio fischeri (strain ATCC 700601 / ES114) (Vibrio fischeri): bioD (Q5DZI1)
- Aliivibrio fischeri (strain MJ11) (Vibrio fischeri): bioD (B5EUP7)
- Aliivibrio salmonicida (strain LFI1238) (Vibrio salmonicida (strain LFI1238)): bioD (B6ESC4)
- Alteromonas mediterranea (strain DSM 17117 / CIP 110805 / LMG 28347 / Deep ecotype): bioD (B4S0P6)
- Anaeromyxobacter dehalogenans (strain 2CP-C): bioD (Q2IM14)
- Anaeromyxobacter dehalogenans (strain ATCC BAA-258 / DSM 21875 / 2CP-1): bioD (B8J7V5)
- Anaeromyxobacter sp. (strain Fw109-5): bioD (A7H6E5)
- Anaeromyxobacter sp. (strain K): bioD (B4UKM8)
- Anoxybacillus flavithermus (strain DSM 21510 / WK1): bioD (B7GHM4)
- Aquifex aeolicus (strain VF5): bioD (O66832)
- Arabidopsis thaliana (Mouse-ear cress): BIO3-BIO1 (B0F481)
- Aromatoleum aromaticum (strain DSM 19018 / LMG 30748 / EbN1) (Azoarcus sp. (strain EbN1)): bioD (Q5NZF8)
- Aspergillus nidulans (strain FGSC A4 / ATCC 38163 / CBS 112.46 / NRRL 194 / M139) (Emericella nidulans): bioDA (Q5AYI6)
- Bacillus anthracis: bioD (Q81MA9)
- Bacillus anthracis (strain A0248): bioD (C3P7Q4)
- Bacillus anthracis (strain CDC 684 / NRRL 3495): bioD (C3LJP5)
- Bacillus cereus (strain 03BB102): bioD (C1EQZ2)
- Bacillus cereus (strain AH820): bioD (B7JLX3)
- Bacillus cereus (strain ATCC 14579 / DSM 31 / CCUG 7414 / JCM 2152 / NBRC 15305 / NCIMB 9373 / NCTC 2599 / NRRL B-3711): bioD (Q818W9)
- Bacillus cereus (strain B4264): bioD (B7HAZ1)
- Bacillus cereus (strain G9842): bioD (B7IWN2)
- Bacillus cereus (strain ZK / E33L): bioD (Q635G3)
- Bacillus licheniformis (strain ATCC 14580 / DSM 13 / JCM 2505 / CCUG 7422 / NBRC 12200 / NCIMB 9375 / NCTC 10341 / NRRL NRS-1264 / Gibson 46): bioD (Q65ML0)
- Bacillus subtilis (strain 168): bioD (P53558)
- Bacillus subtilis subsp. natto: bioD (Q8KZM8)
- Bacillus thuringiensis (strain Al Hakam): bioD (A0RIC0)
- Bacillus thuringiensis subsp. konkukian (strain 97-27): bioD (Q6HE47)
- Bacillus velezensis (strain DSM 23117 / BGSC 10A6 / LMG 26770 / FZB42) (Bacillus amyloliquefaciens subsp. plantarum): bioD (A7Z5B3)
- Baumannia cicadellinicola subsp. Homalodisca coagulata: bioD (Q1LTL5)
- Bordetella avium (strain 197N): bioCD (Q2KXN6)
- Brachyspira hyodysenteriae (strain ATCC 49526 / WA1): bioD (C0QVL9)
- Bradyrhizobium diazoefficiens (strain JCM 10833 / BCRC 13528 / IAM 13628 / NBRC 14792 / USDA 110): bioD (Q9AMS4)
- Bradyrhizobium sp. (strain BTAi1 / ATCC BAA-1182): bioD (A5EFG7)
- Brucella abortus (strain 2308): bioD (Q2YKB6)
- Brucella abortus (strain S19): bioD (B2SBF2)
- Brucella abortus biovar 1 (strain 9-941): bioD (Q577P6)
- Brucella anthropi (strain ATCC 49188 / DSM 6882 / CCUG 24695 / JCM 21032 / LMG 3331 / NBRC 15819 / NCTC 12168 / Alc 37) (Ochrobactrum anthropi): bioD (A6X2S6)
- Brucella canis (strain ATCC 23365 / NCTC 10854 / RM-666): bioD (A9MBD4)
- Brucella melitensis biotype 1 (strain ATCC 23456 / CCUG 17765 / NCTC 10094 / 16M): bioD (Q8YBV9)
- Brucella melitensis biotype 2 (strain ATCC 23457): bioD (C0RL24)
- Brucella ovis (strain ATCC 25840 / 63/290 / NCTC 10512): bioD (A5VUF9)
- Brucella suis (strain ATCC 23445 / NCTC 10510): bioD (A9WYH0)
- Brucella suis biovar 1 (strain 1330): bioD (Q8FWG5)
- Buchnera aphidicola subsp. Acyrthosiphon pisum (strain 5A): bioD (B8D982)
- Buchnera aphidicola subsp. Acyrthosiphon pisum (strain APS) (Acyrthosiphon pisum symbiotic bacterium): bioD (P57377)
- Buchnera aphidicola subsp. Baizongia pistaciae (strain Bp): bioD (P59564)
- Burkholderia ambifaria (strain ATCC BAA-244 / DSM 16087 / CCUG 44356 / LMG 19182 / AMMD) (Burkholderia cepacia (strain AMMD)): bioD (Q0BBD5)
- Burkholderia ambifaria (strain MC40-6): bioD (B1YNS1)
- Burkholderia cenocepacia (strain ATCC BAA-245 / DSM 16553 / LMG 16656 / NCTC 13227 / J2315 / CF5610) (Burkholderia cepacia (strain J2315)): bioD (B4E9L5)
- Burkholderia cenocepacia (strain HI2424): bioD (A0KB04)
- Burkholderia lata (strain ATCC 17760 / DSM 23089 / LMG 22485 / NCIMB 9086 / R18194 / 383): bioD (Q39CE5)
- Burkholderia mallei (strain ATCC 23344): bioD (Q62MX0)
- Burkholderia mallei (strain NCTC 10229): bioD (A2S7R2)
- Burkholderia mallei (strain NCTC 10247): bioD (A3MNG2)
- Burkholderia mallei (strain SAVP1): bioD (A1V818)
- Burkholderia multivorans (strain ATCC 17616 / 249): bioD (A9AE45)
- Burkholderia orbicola (strain AU 1054): bioD (Q1BT35)
- Burkholderia orbicola (strain MC0-3): bioD (B1JZE0)
- Burkholderia pseudomallei (strain 1106a): bioD (A3NQS2)
- Burkholderia pseudomallei (strain 1710b): bioD (Q3JWR7)
- Burkholderia pseudomallei (strain 668): bioD (A3N521)
- Burkholderia pseudomallei (strain K96243): bioD (Q63Y24)
- Burkholderia thailandensis (strain ATCC 700388 / DSM 13276 / CCUG 48851 / CIP 106301 / E264): bioD (Q2T1Q3)
- Burkholderia vietnamiensis (strain G4 / LMG 22486) (Burkholderia cepacia (strain R1808)): bioD (A4JIB6)
- Caldicellulosiruptor bescii (strain ATCC BAA-1888 / DSM 6725 / KCTC 15123 / Z-1320) (Anaerocellum thermophilum): bioD (B9MP52)
- Caldicellulosiruptor saccharolyticus (strain ATCC 43494 / DSM 8903 / Tp8T 6331): bioD (A4XGB6)
- Campylobacter jejuni (strain RM1221): bioD (Q5HWG3)
- Campylobacter jejuni subsp. jejuni serotype O:2 (strain ATCC 700819 / NCTC 11168): bioD (Q9PIJ1)
- Campylobacter jejuni subsp. jejuni serotype O:23/36 (strain 81-176): bioD (A1VY27)
- Campylobacter jejuni subsp. jejuni serotype O:6 (strain 81116 / NCTC 11828): bioD (A8FK97)
- Caulobacter sp. (strain K31): bioD (B0SZT0)
- Caulobacter vibrioides (strain ATCC 19089 / CIP 103742 / CB 15) (Caulobacter crescentus): bioD (Q9A7Z2)
- Caulobacter vibrioides (strain NA1000 / CB15N) (Caulobacter crescentus): bioD (B8GVE1)
- Cellvibrio japonicus (strain Ueda107) (Pseudomonas fluorescens subsp. cellulosa): bioD (B3PI90)
- Chlamydia abortus (strain DSM 27085 / S26/3) (Chlamydophila abortus): bioD (Q5L5F7)
- Chlamydia felis (strain Fe/C-56) (Chlamydophila felis): bioD (Q255H0)
- Chlamydia pneumoniae (Chlamydophila pneumoniae): bioD (Q9Z6L7)
- Chlorobaculum tepidum (strain ATCC 49652 / DSM 12025 / NBRC 103806 / TLS) (Chlorobium tepidum): bioD (Q8KGC0)
- Christiangramia forsetii (strain DSM 17595 / CGMCC 1.15422 / KT0803) (Gramella forsetii): bioD (A0M7A5)
- Chromohalobacter israelensis (strain ATCC BAA-138 / DSM 3043 / CIP 106854 / NCIMB 13768 / 1H11) (Chromohalobacter salexigens): bioD (Q1QYD9)
- Clostridium acetobutylicum (strain ATCC 824 / DSM 792 / JCM 1419 / IAM 19013 / LMG 5710 / NBRC 13948 / NRRL B-527 / VKM B-1787 / 2291 / W): bioD (Q97JC5)
- Clostridium botulinum (strain 657 / Type Ba4): bioD (C3KZ35)
- Clostridium botulinum (strain ATCC 19397 / Type A): bioD (A7FVS5)
- Clostridium botulinum (strain Alaska E43 / Type E3): bioD (B2V168)
- Clostridium botulinum (strain Eklund 17B / Type B): bioD (B2TL74)
- Clostridium botulinum (strain Hall / ATCC 3502 / NCTC 13319 / Type A): bioD (A5I426)
- Clostridium botulinum (strain Kyoto / Type A2): bioD (C1FR34)
- Clostridium botulinum (strain Langeland / NCTC 10281 / Type F): bioD (A7GFJ8)
- Clostridium botulinum (strain Loch Maree / Type A3): bioD (B1KW07)
- Clostridium botulinum (strain Okra / Type B1): bioD (B1IHH8)
- Clostridium kluyveri (strain ATCC 8527 / DSM 555 / NBRC 12016 / NCIMB 10680 / K1): bioD (A5N6Q7)
- Clostridium kluyveri (strain NBRC 12016): bioD (B9E076)
- Clostridium novyi (strain NT): bioD (A0PYU7)
- Clostridium perfringens (strain 13 / Type A): bioD (Q8XK60)
- Clostridium perfringens (strain ATCC 13124 / DSM 756 / JCM 1290 / NCIMB 6125 / NCTC 8237 / Type A): bioD (Q0TQ60)
- Clostridium tetani (strain Massachusetts / E88): bioD (Q893G4)
- Corynebacterium diphtheriae (strain ATCC 700971 / NCTC 13129 / Biotype gravis): bioD (Q6NHE6)
- Corynebacterium efficiens (strain DSM 44549 / YS-314 / AJ 12310 / JCM 11189 / NBRC 100395): bioD (Q8FPS0)
- Corynebacterium glutamicum (strain ATCC 13032 / DSM 20300 / JCM 1318 / BCRC 11384 / CCUG 27702 / LMG 3730 / NBRC 12168 / NCIMB 10025 / NRRL B-2784 / 534): bioD (P46397)
- Corynebacterium glutamicum (strain R): bioD (A4QH04)
- Corynebacterium kroppenstedtii (strain DSM 44385 / JCM 11950 / CIP 105744 / CCUG 35717): bioD (C4LIG1)
- Crocosphaera subtropica (strain ATCC 51142 / BH68) (Cyanothece sp. (strain ATCC 51142)): bioD (B1WZW5)
- Cyanothece sp. (strain PCC 7425 / ATCC 29141): bioD (B8HNL6)
- Cytophaga hutchinsonii (strain ATCC 33406 / DSM 1761 / CIP 103989 / NBRC 15051 / NCIMB 9469 / D465): bioD (Q11QU6)
- Ehrlichia sennetsu (strain ATCC VR-367 / Miyayama) (Neorickettsia sennetsu): bioD (Q2GDE9)
- Endomicrobium trichonymphae: bioD (B1H0L0)
- Escherichia coli (strain K12): bioD1 (P13000), bioD2 (P0A6E9)
- Escherichia coli O157:H7: bioD1 (Q8X821), bioD2 (P0A6F0)
- Francisella philomiragia subsp. philomiragia (strain ATCC 25017 / CCUG 19701 / FSC 153 / O#319-036): bioD (B0U0S6)
- Francisella tularensis subsp. holarctica (strain FTNF002-00 / FTA): bioD (A7NCX0)
- Francisella tularensis subsp. holarctica (strain LVS): bioD (Q2A2V6)
- Francisella tularensis subsp. holarctica (strain OSU18): bioD (Q0BLD2)
- Francisella tularensis subsp. mediasiatica (strain FSC147): bioD (B2SGE0)
- Francisella tularensis subsp. novicida (strain ATCC 15482 / CCUG 33449 / U112): bioD (A0Q635)
- Francisella tularensis subsp. tularensis (strain FSC 198): bioD (Q14HR7)
- Francisella tularensis subsp. tularensis (strain SCHU S4 / Schu 4): bioD (Q5NGB5)
- Francisella tularensis subsp. tularensis (strain WY96-3418): bioD (A4IXP2)
- Frankia casuarinae (strain DSM 45818 / CECT 9043 / HFP020203 / CcI3): bioD (Q2J6H9)
- Fusobacterium nucleatum subsp. nucleatum (strain ATCC 25586 / DSM 15643 / BCRC 10681 / CIP 101130 / JCM 8532 / KCTC 2640 / LMG 13131 / VPI 4355): bioD (Q8RET9)
- Geobacillus kaustophilus (strain HTA426): bioD (Q5KVI4)
- Geobacillus sp. (strain WCH70): bioD (C5D7L1)
- Gloeobacter violaceus (strain ATCC 29082 / PCC 7421): bioD (Q7NFL5)
- Gloeothece citriformis (strain PCC 7424) (Cyanothece sp. (strain PCC 7424)): bioD (B7KBS1)
- Haemophilus ducreyi (strain 35000HP / ATCC 700724): bioD1 (Q7VLG6), bioD2 (Q7VL12)
- Haemophilus influenzae (strain ATCC 51907 / DSM 11121 / KW20 / Rd): bioD1 (P45209), bioD2 (P45248)
- Halalkalibacterium halodurans (strain ATCC BAA-125 / DSM 18197 / FERM 7344 / JCM 9153 / C-125) (Bacillus halodurans): bioD (Q9KER6)
- Haloferax mediterranei (strain ATCC 33500 / DSM 1411 / JCM 8866 / NBRC 14739 / NCIMB 2177 / R-4) (Halobacterium mediterranei): bioD (I3R9K1)
- Helicobacter pylori (strain ATCC 700392 / 26695) (Campylobacter pylori): bioD (O24872)
- Helicobacter pylori (strain J99 / ATCC 700824) (Campylobacter pylori J99): bioD (Q9ZN34)
- Helicobacter pylori (strain Shi470): bioD (B2UW31)
- Hydrogenobaculum sp. (strain Y04AAS1): bioD (B4U7U3)
- Idiomarina loihiensis (strain ATCC BAA-735 / DSM 15497 / L2-TR): bioD (Q5QZ19)
- Janthinobacterium sp. (strain Marseille) (Minibacterium massiliensis): bioD (A6SU65)
- Lawsonia intracellularis (strain PHE/MN1-00): bioD (Q1MR97)
- Legionella pneumophila (strain Corby): bioD (A5IBW5)
- Legionella pneumophila (strain Lens): bioD (Q5WWA0)
- Legionella pneumophila (strain Paris): bioD (Q5X589)
- Legionella pneumophila subsp. pneumophila (strain Philadelphia 1 / ATCC 33152 / DSM 7513): bioD (Q5ZVG5)
- Leptospira borgpetersenii serovar Hardjo-bovis (strain JB197): bioD (Q04RS7)
- Leptospira borgpetersenii serovar Hardjo-bovis (strain L550): bioD (Q051U4)
- Leptospira interrogans serogroup Icterohaemorrhagiae serovar Lai (strain 56601): bioD (Q8F4A0)
- Leptospira interrogans serogroup Icterohaemorrhagiae serovar copenhageni (strain Fiocruz L1-130): bioD (Q72RG6)
- Lysinibacillus sphaericus (Bacillus sphaericus): bioD (P22818)
- Lysinibacillus sphaericus (strain C3-41): bioD (B1HRT5)
- Mannheimia succiniciproducens (strain KCTC 0769BP / MBEL55E): bioD (Q65TU7)
- Marinobacter nauticus (strain ATCC 700491 / DSM 11845 / VT8) (Marinobacter aquaeolei): bioD (A1U4A9)
- Methanocaldococcus jannaschii (strain ATCC 43067 / DSM 2661 / JAL-1 / JCM 10045 / NBRC 100440) (Methanococcus jannaschii): bioD (Q58695)
- Methanococcus aeolicus (strain ATCC BAA-1280 / DSM 17508 / OCM 812 / Nankai-3): bioD (A6UVE3)
- Methanococcus vannielii (strain ATCC 35089 / DSM 1224 / JCM 13029 / OCM 148 / SB): bioD (A6UQL8)
- Methylobacterium nodulans (strain LMG 21967 / CNCM I-2342 / ORS 2060): bioD (B8IBW1)
- Microcystis aeruginosa (strain NIES-843 / IAM M-2473): bioD (B0JX07)
- Mycobacterium avium (strain 104): bioD (A0QHJ8)
- Mycobacterium bovis (strain ATCC BAA-935 / AF2122/97): bioD (O52587)
- Mycobacterium bovis (strain BCG / Pasteur 1173P2): bioD (A1KJ01)
- Mycobacterium bovis (strain BCG / Tokyo 172 / ATCC 35737 / TMC 1019): bioD (C1ANK7)
- Mycobacterium leprae (strain Br4923): bioD (B8ZR85)
- Mycobacterium leprae (strain TN): bioD (P45486)
- Mycobacterium marinum (strain ATCC BAA-535 / M): bioD (B2HQ91)
- Mycobacterium sp. (strain JLS): bioD (A3Q145)
- Mycobacterium sp. (strain KMS): bioD (A1UHM2)
- Mycobacterium sp. (strain MCS): bioD (Q1B7F1)
- Mycobacterium tuberculosis (strain ATCC 25177 / H37Ra): bioD (A5U2S7)
- Mycobacterium tuberculosis (strain ATCC 25618 / H37Rv): bioD (P9WPQ5)
- Mycobacterium tuberculosis (strain CDC 1551 / Oshkosh): bioD (P9WPQ4)
- Mycobacterium ulcerans (strain Agy99): bioD (A0PP03)
- Mycobacteroides abscessus (strain ATCC 19977 / DSM 44196 / CCUG 20993 / CIP 104536 / JCM 13569 / NCTC 13031 / TMC 1543 / L948) (Mycobacterium abscessus): bioD (B1MBZ5)
- Mycolicibacterium gilvum (strain PYR-GCK) (Mycobacterium gilvum (strain PYR-GCK)): bioD (A4T9L2)
- Mycolicibacterium smegmatis (strain ATCC 700084 / mc(2)155) (Mycobacterium smegmatis): bioD (A0QX66)
- Mycolicibacterium vanbaalenii (strain DSM 7251 / JCM 13017 / BCRC 16820 / KCTC 9966 / NRRL B-24157 / PYR-1) (Mycobacterium vanbaalenii): bioD (A1T8U7)
- Neisseria gonorrhoeae (strain ATCC 700825 / FA 1090): bioD (Q5F9T1)
- Neisseria gonorrhoeae (strain NCCP11945): bioD (B4RJZ8)
- Neisseria meningitidis serogroup A / serotype 4A (strain DSM 15465 / Z2491): bioD (Q9JV95)
- Neisseria meningitidis serogroup B (strain ATCC BAA-335 / MC58): bioD (Q9K085)
- Neisseria meningitidis serogroup C (strain 053442): bioD (A9M388)
- Neisseria meningitidis serogroup C / serotype 2a (strain ATCC 700532 / DSM 15464 / FAM18): bioD (A1KSZ5)
- Nitrobacter hamburgensis (strain DSM 10229 / NCIMB 13809 / X14): bioD (Q1QJL1)
- Nitrobacter winogradskyi (strain ATCC 25391 / DSM 10237 / CIP 104748 / NCIMB 11846 / Nb-255): bioD (Q3SPW7)
- Nitrosopumilus maritimus (strain SCM1): bioD (A9A5K8)
- Nitrosospira multiformis (strain ATCC 25196 / NCIMB 11849 / C 71): bioD (Q2Y9Y5)
- Nocardia farcinica (strain IFM 10152): bioD (Q5YYS5)
- Novosphingobium aromaticivorans (strain ATCC 700278 / DSM 12444 / CCUG 56034 / CIP 105152 / NBRC 16084 / F199): bioD (Q2GAF9)
- Oryza sativa subsp. japonica (Rice): BIO3-BIO1 (Q6ZKV8)
- Paraburkholderia phymatum (strain DSM 17167 / CIP 108236 / LMG 21445 / STM815) (Burkholderia phymatum): bioD (B2JKH5)
- Parafrankia sp. (strain EAN1pec): bioD (A8L2N1)
- Paramagnetospirillum magneticum (strain ATCC 700264 / AMB-1) (Magnetospirillum magneticum): bioD (Q2W3K9)
- Pasteurella multocida (strain Pm70): bioD1 (Q9CN08), bioD2 (Q9CJT7)
- Phenylobacterium zucineum (strain HLK1): bioD (B4RFX6)
- Photobacterium profundum (strain SS9): bioD (Q6LPR5)
- Pseudescherichia vulneris (Escherichia vulneris): bioD (O06899)
- Pseudoalteromonas translucida (strain TAC 125): bioD (Q3IGS9)
- Pseudomonas aeruginosa (strain ATCC 15692 / DSM 22644 / CIP 104116 / JCM 14847 / LMG 12228 / 1C / PRS 101 / PAO1): bioD (Q9I614)
- Pseudomonas aeruginosa (strain LESB58): bioD (B7V489)
- Pseudomonas aeruginosa (strain UCBPP-PA14): bioD (Q02TR2)
- Pseudomonas paraeruginosa (strain DSM 24068 / PA7) (Pseudomonas aeruginosa (strain PA7)): bioD (A6UYW4)
- Ralstonia nicotianae (strain ATCC BAA-1114 / GMI1000) (Ralstonia solanacearum): bioD (Q8XZC2)
- Ralstonia pickettii (strain 12J): bioD (B2UBJ4)
- Rhizorhabdus wittichii (strain DSM 6014 / CCUG 31198 / JCM 15750 / NBRC 105917 / EY 4224 / RW1) (Sphingomonas wittichii): bioD (A5V5Q4)
- Rhodococcus erythropolis (strain PR4 / NBRC 100887): bioD (C1A0S6)
- Rhodococcus jostii (strain RHA1): bioD (Q0SHV6)
- Rhodopirellula baltica (strain DSM 10527 / NCIMB 13988 / SH1): bioD (Q7URG0)
- Rhodopseudomonas palustris (strain ATCC BAA-98 / CGA009): bioD (Q6N5K3)
- Rhodopseudomonas palustris (strain BisA53): bioD (Q07L51)
- Rhodopseudomonas palustris (strain BisB18): bioD (Q216N4)
- Rhodopseudomonas palustris (strain BisB5): bioD (Q130N3)
- Rhodopseudomonas palustris (strain HaA2): bioD (Q2IRY0)
- Rhodopseudomonas palustris (strain TIE-1): bioD (B3Q7Q5)
- Rippkaea orientalis (strain PCC 8801 / RF-1) (Cyanothece sp. (strain PCC 8801)): bioD (B7K5E6)
- Ruthia magnifica subsp. Calyptogena magnifica: bioD (A1AV54)
- Saccharomyces cerevisiae (strain ATCC 204508 / S288c) (Baker's yeast): BIO4 (P53630)
- Saccharopolyspora erythraea (strain ATCC 11635 / DSM 40517 / JCM 4748 / NBRC 13426 / NCIMB 8594 / NRRL 2338): bioD (A4F8D5)
- Salmonella typhi: bioD1 (Q8Z890), bioD2 (Q8Z6X9)
- Salmonella typhimurium (strain LT2 / SGSC1412 / ATCC 700720): bioD1 (Q8ZQQ5), bioD2 (Q8ZPK6)
- Serratia marcescens: bioD (P36572)
- Sphingopyxis alaskensis (strain DSM 13593 / LMG 18877 / RB2256) (Sphingomonas alaskensis): bioD (Q1GT35)
- Staphylococcus epidermidis (strain ATCC 12228 / FDA PCI 1200): bioD (Q8CQD8)
- Staphylococcus epidermidis (strain ATCC 35984 / DSM 28319 / BCRC 17069 / CCUG 31568 / BM 3577 / RP62A): bioD (Q5HKF0)
- Streptomyces avermitilis (strain ATCC 31267 / DSM 46492 / JCM 5070 / NBRC 14893 / NCIMB 12804 / NRRL 8165 / MA-4680): bioD (Q826T4)
- Streptomyces coelicolor (strain ATCC BAA-471 / A3(2) / M145): bioD (Q9FCC1)
- Sulfurovum sp. (strain NBC37-1): bioD (A6QBZ9)
- Synechocystis sp. (strain ATCC 27184 / PCC 6803 / Kazusa): bioD (Q55849)
- Thermodesulfovibrio yellowstonii (strain ATCC 51303 / DSM 11347 / YP87): bioD (B5YHS9)
- Tolumonas auensis (strain DSM 9187 / NBRC 110442 / TA 4): bioD (C4LDD0)
- Vesicomyosocius okutanii subsp. Calyptogena okutanii (strain HA): bioD (A5CY11)
- Vibrio campbellii (strain ATCC BAA-1116): bioD (A7MX33)
- Vibrio cholerae serotype O1 (strain ATCC 39315 / El Tor Inaba N16961): bioD (Q9KSZ1)
- Vibrio parahaemolyticus serotype O3:K6 (strain RIMD 2210633): bioD (Q87QN3)
- Vibrio vulnificus (strain CMCP6): bioD (Q8D8N2)
- Vibrio vulnificus (strain YJ016): bioD (Q7MLU7)
- Wigglesworthia glossinidia brevipalpis: bioD (Q8D298)
- Wolinella succinogenes (strain ATCC 29543 / DSM 1740 / CCUG 13145 / JCM 31913 / LMG 7466 / NCTC 11488 / FDC 602W) (Vibrio succinogenes): bioD (Q7MAC6)
- Xanthomonas campestris pv. campestris (strain 8004): bioD (Q4UQI6)
- Xanthomonas campestris pv. campestris (strain ATCC 33913 / DSM 3586 / NCPPB 528 / LMG 568 / P 25): bioD (Q8PCW4)
- Xanthomonas campestris pv. campestris (strain B100): bioD (B0RVN9)
- Xanthomonas citri pv. citri (strain 306): bioD (Q8PGK0)
- Xanthomonas euvesicatoria pv. vesicatoria (strain 85-10) (Xanthomonas campestris pv. vesicatoria): bioD (Q3BP46)
- Xanthomonas oryzae pv. oryzae (strain MAFF 311018): bioD (Q2P7M5)
- Xanthomonas oryzae pv. oryzae (strain PXO99A): bioD (B2SQ77)
- Xylella fastidiosa (strain 9a5c): bioD (Q9PAL9)
- Xylella fastidiosa (strain M12): bioD (B0U3W7)
- Xylella fastidiosa (strain Temecula1 / ATCC 700964): bioD (Q87BG0)
- Yersinia pestis: bioD1 (Q8ZGW9), bioD2 (P69953)
- Yersinia pestis bv. Antiqua (strain Angola): bioD (A9R3D1)
- Yersinia pseudotuberculosis serotype I (strain IP32953): bioD (P69954)

This is EC 6.3.3.3, dethiobiotin synthase.
Other names: DTB synthetase
Class: Ligases (EC 6.-.-.-) > Forming carbon-nitrogen bonds (EC 6.3.-.-) > Cyclo-ligases (EC 6.3.3.-)
Comments:
- CTP has half the activity of ATP.
